# Thiodicarb
KEGG compound C18423

## Properties
Formula: C10H18N4O4S3
Exact mass: 354.0490
Mol weight: 354.48

## Classification
Pesticides > Pesticides > Insecticides > Carbamate insecticides

## Cross-references
CAS: 59669-26-0
PubChem: 124489097
ChEBI: 38548
